toluene degradation to 2-hydroxypentadienoate (via toluene-cis-diol)

Organisms with evidence: Pseudomonas putida F1
Source: MetaCyc
The source copy stores no step order; order and directions below are inferred from shared metabolites.

Identifier: TOLUENE-DEG-DIOL-PWY
Synonyms: toluene degradation via toluene-cis-diol
Pathway class: Toluene Degradation
Part of: toluene degradation V (aerobic) (via toluene-cis-diol); superpathway of aerobic toluene degradation; superpathway of aromatic compound degradation via 2-hydroxypentadienoate
Expected taxonomic range: Pseudomonadota
Key reactions: toluene 1,2-dioxygenase
References: PMID 15492931, 2681159, 15301547, 8063106, 1916282, 9492273, 1892384, 2670929

Summary:
Toluene is widely used as an industrial additive and solvent. Toluene and related aromatic compounds can be degraded by bacteria, and have been studied in the metabolically versatile genus Pseudomonas and closely related genera. These studies have been directed toward bioremediation of environmental pollutants by metabolic engineering, and the development of syntrophic bacterial consortia (reviewed in [PMID 15492931]). Aerobic pathways of toluene degradation have been identified in various species that involve different initial monooxygenase, or hydroxylating dioxygenase reactions. Several of these pathways converge in the formation of 2,3-dihydroxytoluene (3-methylcatechol) [PMID 1892384]. This compound is a substrate for ring cleavage enzymes, the products of which are metabolized via a common meta fission pathway, resulting in the formation of compounds of central metabolism (see this pathway and MetaCyc pathways toluene degradation to 2-oxopent-4-enoate (via 4-methylcatechol) and toluene degradation to 2-oxopent-4-enoate I (via o-cresol)).

The chromosome of Pseudomonas putida F1 contains a gene cluster encoding enzymes that allow this organism to grow on toluene and related compounds as sole carbon and energy source [PMID 2670929, 1916282, 8063106]. Other strains of P. putida may contain plasmid-encoded genes for toluene degradation (see MetaCyc pathway toluene degradation to benzoate). The inducible toluene dioxygenase enzyme hydroxylates toluene to its dihydrodiol derivative by incorporating both atoms of an oxygen molecule into the aromatic nucleus. The dihydroxylated derivative is dehydrogenated to a catechol. Ring fission of the catechol 2,3-dihydroxytoluene (3-methylcatechol) is catalyzed by catechol 2,3-dioxygenase to produce cis,cis-2-hydroxy-6-oxohepta-2,4-dienoate. This compound is hydrolyzed to 2-oxopent-4-enoate, or its tautomeric dienol form cis-2-hydroxypenta-2,4-dienoate. This tautomerization occurs spontaneously in aqueous solution [PMID 15301547]. It is not known which tautomeric form is produced by the hydrolase, and which form is used by the hydratase of P. putida F1 in this pathway. However, it has been suggested that the Pseudomonas putida mt-2 hydratase, encoded by the TOL plasmid pWW0, uses the dienol form as a substrate [PMID 2681159], and there is evidence that the Escherichia coli hydratase also uses the dienol form as substrate, producing a ketonized intermediate in the reaction mechanism [PMID 9492273]. The products of the pathway are pyruvate, which enters central metabolism, and acetaldehyde, which may be converted by acylating aldehyde dehydrogenase to acetyl-CoA, a central metabolite [PMID 8063106].

Reactions in order:
1. toluene + oxygen + NADH + H+ => (1S,2R)-3-methylcyclohexa-3,5-diene-1,2-diol + NAD+ (EC 1.14.12.11; TOLUENE-DIOXYGENASE-RXN)
   enzyme: toluene 1,2-dioxygenase [Pseudomonas putida], encoded by todA (Pput_2878) + todB (Pput_2879); cofactors: FAD; inhibited by p-chloromercuribenzoate
   enzyme: toluene 1,2-dioxygenase [Pseudomonas putida], encoded by todC1, todC2
2. NAD+ + (1S,2R)-3-methylcyclohexa-3,5-diene-1,2-diol => H+ + NADH + 3-methylcatechol (EC 1.3.1.19; TOLUENE-DIOL-DEHYDROGENASE-RXN)
   enzyme: cis-toluene dihydrodiol dehydrogenase [Pseudomonas putida], encoded by todD (Pput_2877)
3. 3-methylcatechol + oxygen => (2Z,4E)-2-hydroxy-6-oxohepta-2,4-dienoate + H+ (EC 1.13.11.2; CATECHOL-2-3-DIOXYGENASE-RXN)
   enzyme: catechol 2,3-dioxygenase [Ralstonia pickettii], encoded by tbuE (Q59220)
   enzyme: 3-methylcatechol 2,3-dioxygenase [Pseudomonas putida], encoded by todE (Pput_2876)
   enzyme: catechol 2,3-dioxygenase, gene not recorded
   enzyme: 3-methylcatechol 2,3-dioxygenase, gene not recorded
   enzyme: Methylcatechol 2,3-dioxygenase [Burkholderia cepacia], encoded by tomB
4. (2Z,4E)-2-hydroxy-6-oxohepta-2,4-dienoate + H2O => (2Z)-2-hydroxypenta-2,4-dienoate + H+ + acetate (EC 3.7.1.25; 2-OH-6-OXOHEPTA-2-4-DIENOATE-HYDR-RXN)
   enzyme: 2-hydroxy-6-oxohepta-2,4-dienoate hydrolase, gene not recorded (protein 2-hydroxy-6-oxohepta-2,4-dienoate hydrolase subunit)
   enzyme: 2-hydroxy-6-oxohepta-2,4-dienoate hydrolase [Pseudomonas putida], encoded by todF (Pput_2882)

Genes (9): todA, todB, todC1, todC2, todD, tbuE, todE, tomB, todF
